SYT2: pathway-derived functional interactions
Reactome functional interaction network. Organism: Homo sapiens.

- SYT2 is functionally linked, without direction, to [same complex, shared input] AAK1, ACTR2, ACTR3, AMPH, AP2A1, AP2A2, AP2B1, AP2M1, AP2S1, ARPC1A, ARPC2, ARPC3, ARPC4, ARPC5, BIN1, CLTA, CLTB, CLTC, CLTCL1, CTTN, DNAJC6, DNM2, EPS15, FCHO1, FCHO2, FNBP1, FNBP1L, GAK, GAPVD1, HIP1, HIP1R, HSPA8, ITSN1, NECAP1, NRXN1, NRXN2, NRXN3, OCRL, PACSIN2, PIK3C2A, RAB5A, REPS1, RIMS1, SGIP1, SH3GL2, SNX9, STON2, STXBP1, SYNJ1, SYNJ2, TRIP10, UNC13B, UNC13D, VAMP1, WASL.